CatR regulon
Pseudomonas putida KT2440, CollecTF

Regulator gene: Q88GK5

Activated targets (3):
Operon PP_3715 to PP_3713
  - PP_3715: site TCCATCAGACCTCCAGGGTATGGT at NC_002947.3:4238362-4238385, Beta-gal reporter assay, DNA affinity purification, EMSA, Hydroxyl-radical footprinting, PMID 1649820; site TCCATCAGACCTCCAGGGTATGGTGGGAGATTCATTTGATATTGG at NC_002947.3:4238341-4238385, DNAse footprinting, In-vitro transcription, Premethylation interference footprinting, PMID 9079907
  - PP_3714
  - PP_3713
